tamatinib-resistant FLT3 mutants

Organism: Homo sapiens
Source: Reactome R-HSA-9703009

Tamatinib is a type I tyrosine kinase inhibitor with activity against FLT3. This pathway describes FLT3 mutants that are resistant to inhibition by tamatinib (Nguyen et al, 2017).
Evidence (PubMed): 28077790

Part of: Drug resistance of FLT3 mutants

Steps:

1. tamatinib-resistant FLT3 mutants don't bind tamatinib
Failed reaction: it does not take place, and no products form. Normal inputs: tamatinib-resistant FLT3 mutants [plasma membrane] + R 406 [cytosol]
The following FLT3 mutants are resistant to tamatinib-mediated inhibition:
FLT3 Y591_V592insVDFREYEYDH (Nguyen et al, 2017)
FLT3 D835A (Nguyen et al, 2017)
FLT3 D835G (Nguyen et al, 2017)
FLT3 D835N (Nguyen et al, 2017)
FLT3 D835Y (Nguyen et al, 2017)
Where:
  tamatinib-resistant FLT3 mutants = any of FLT3 D835A dimer, FLT3 D835G dimer, FLT3 D835N dimer, FLT3 D835Y dimer, FLT3 Y591_V592insVDFREYEYDH dimer
  FLT3 D835A dimer = complex of 2 FLT3 D835A
  FLT3 D835G dimer = complex of 2 FLT3 D835G
  FLT3 D835N dimer = complex of 2 FLT3 D835N
  FLT3 D835Y dimer = complex of 2 FLT3 D835Y
  FLT3 Y591_V592insVDFREYEYDH dimer = complex of 2 FLT3 Y591_V592insVDFREYEYDH
  FLT3 Y591_V592insVDFREYEYDH: with Replacement of residues 591 to 592 by YVDFREYEYDHV
  R 406 = tamatinib [Guide to Pharmacology:5706]
Evidence (PubMed): 28077790

Members (1): FLT3